heme iron utilization protein
KEGG ortholog K07227
Symbol: chuX
